Pathway figure: Exposure of primary osteoblasts to combined magnetic and electric fields induced spatiotemporal endochondral ossification characteristic gene- and protein expression profiles
Paper: Exposure of primary osteoblasts to combined magnetic and electric fields induced spatiotemporal endochondral ossification characteristic gene- and protein expression profiles. Klaus H. Dittmann, et al. J Exp Orthop. 2022 Dec;9:39. PMC9061914, F6
Text mining of the figure suggests these Homo sapiens genes: CTNNB1, CTSK, DCN, COL10A1, THBS1, TGFB1, TGFBR1, ANXA5, SPP1, COX5A, HIF1A, VEGFB, LDHA
Text mining of the figure suggests these Mus musculus genes: Ctnnb1, Ctsk, Dcn, Col10a1, Thbs1, Tgfb1, Tgfbr1, Anxa5, Spp1, Cox5a, Hif1a, Vegfb, Ldha

Caption: Suggested signalling pathway for EFMF-induced endochondral ossification. Primary osteoblasts are characterized by high constitutive wnt- and TGFß1- (TGFB1) signaling. The latent TGFB1 converts to its active form under control of trombospondin 1 (THBS1). Active TGFB1 binds to its receptor TGFBR1 and regulates expression of ßIG-H3, which is a negative regulator of endochondral ossification. EFMF exposure increases calcium channel expression and results in Ca2+ influx. This increased Ca2+ levels activate protein kinase A (PKA). Activated PKA can phosphorylate catenin beta 1(CTNNB1), which prevents its degradation. The stabilized transcription factor CTNNB1 blocks THBS1-expression and subsequently TGFB1 activation. Reduced TGFB1 activation and EFMF induced reduced TGFB1 expression decreased TGFB1-signalling. This results in reduced expression of the inhibitor ßIG-H3 and stimulation of endochondral ossification. Endochondral ossification linked differentiation is characterized by increased expression of collagen type X (COL10A1), decorin (DCN), annexin A5 (ANXA5), osteopontin (SPP1), cathepsin K (CTSK), hypoxia inducible factor 1 subunit α (HIF1A), vascular entothelial growth factor B (VEGFB), lactate dehydrogenase A (LDHA), cytochrome C oxidase subunit 5A (COX5A), ATP synthase F1 subunit alpha (ATP5A1). and increased Ca-deposition (Fig. )
